Organism: Sulfurihydrogenibium sp. (strain YO3AOP1)

Sub-pathway: D-glyceraldehyde 3-phosphate and glycerone phosphate from D-glucose
Step 3 of 4: ATP-dependent 6-phosphofructokinase, gene pfkA (SYO3AOP1_0397), UniProt B2V7W7, EC 2.7.1.11
  beta-D-fructose 6-phosphate + ATP = beta-D-fructose 1,6-bisphosphate + ADP + H(+) [RHEA:16109]
  Cofactors: Mg(2+)
  Regulation: Allosterically activated by ADP and other diphosphonucleosides, and allosterically inhibited by phosphoenolpyruvate.
  Location: Cytoplasm
  Evidence for the pathway: by sequence model

Sub-pathway: pyruvate from D-glyceraldehyde 3-phosphate
Step 4 of 5: Enolase, gene eno (SYO3AOP1_1042), UniProt B2V9N8, EC 4.2.1.11
  (2R)-2-phosphoglycerate = phosphoenolpyruvate + H2O [RHEA:10164]
  Cofactors: Mg(2+)
  Location: Cytoplasm. Secreted. Cell surface
  Function: Catalyzes the reversible conversion of 2-phosphoglycerate (2-PG) into phosphoenolpyruvate (PEP). It is essential for the degradation of carbohydrates via glycolysis.
  Evidence for the pathway: by sequence model

Pathway: glycolysis (carbohydrate degradation) in Sulfurihydrogenibium sp. (strain YO3AOP1).
